Hallmark of cancer: metastasis and epithelial-to-mesenchymal transition
Homo sapiens pathway, WikiPathways WP5469
Classified as: cancer pathway

Epithelial-to-mesenchymal transition (EMT) is a hallmark of cancer metastasis. EMT is a process that allows epithelial cells to lose their epithelial characteristics and gain mesenchymal features, which makes them more invasive and migratory. This process is a key part of tumor progression and metastasis. EMT gives cancer cells stem-cell properties and makes them resistant to chemotherapy drugs.

Interactions:
- Hypoxia leads to Epigenetic Histone Modifiers (HDAC1, SUZ12, SUV39H1, HDAC2, SIRT1, EZH2, LSD1/KDM1A, EHMT2)
- Epigenetic Histone Modifiers (HDAC1, SUZ12, SUV39H1, HDAC2, SIRT1, EZH2, LSD1/KDM1A, EHMT2) inhibits CDH1 [nucleus]
- CDH1 [nucleus] leads to E-Cadherin
- Asparagine leads to Non-promoter Binding EMT-TFs (TWIST1, FOXC2, GSC2, TCF4/E2-2, SIX1, PRRX1)
- Asparagine leads to EMT-TF for binding CDH1 Promoter (KLF8, E47, ZEB1, ZEB2, SNAI1, SNAI2, Brachyury (LOC100533667))
- Non-promoter Binding EMT-TFs (TWIST1, FOXC2, GSC2, TCF4/E2-2, SIX1, PRRX1) inhibits (ELF3, ELF5, GRHL2)
- (ELF3, ELF5, GRHL2) leads to CDH1 [nucleus]
- EMT-TF for binding CDH1 Promoter (KLF8, E47, ZEB1, ZEB2, SNAI1, SNAI2, Brachyury (LOC100533667)) inhibits (ELF3, ELF5, GRHL2)
- EMT-TF for binding CDH1 Promoter (KLF8, E47, ZEB1, ZEB2, SNAI1, SNAI2, Brachyury (LOC100533667)) inhibits Claudins [nucleus]
- EMT-TF for binding CDH1 Promoter (KLF8, E47, ZEB1, ZEB2, SNAI1, SNAI2, Brachyury (LOC100533667)) inhibits CDH1 [nucleus]
- Claudins [nucleus] leads to EC1/2
- TWIST1 [nucleus] leads to Epigenetic Histone Modifiers (HDAC1, SUZ12, SUV39H1, HDAC2, SIRT1, EZH2, LSD1/KDM1A, EHMT2)
- ZEB2 [nucleus] leads to Epigenetic Histone Modifiers (HDAC1, SUZ12, SUV39H1, HDAC2, SIRT1, EZH2, LSD1/KDM1A, EHMT2)
- SNAI1 [nucleus] leads to Epigenetic Histone Modifiers (HDAC1, SUZ12, SUV39H1, HDAC2, SIRT1, EZH2, LSD1/KDM1A, EHMT2)
- ZEB1 [nucleus] leads to Epigenetic Histone Modifiers (HDAC1, SUZ12, SUV39H1, HDAC2, SIRT1, EZH2, LSD1/KDM1A, EHMT2)
- SNAI2 [nucleus] leads to Epigenetic Histone Modifiers (HDAC1, SUZ12, SUV39H1, HDAC2, SIRT1, EZH2, LSD1/KDM1A, EHMT2)
- TGFB1 leads to LSD1/KDM1A [nucleus]

Genes and proteins (26): ELF3, KLF8, CDH1, HDAC1, TWIST1, SUZ12, SUV39H1, TGFB1, E47, ZEB1, ZEB2, SNAI1, SNAI2, LOC100533667, FOXC2, GSC2, TCF4, SIX1, PRRX1, ELF5, GRHL2, HDAC2, SIRT1, EZH2, KDM1A, EHMT2

Notes on components:
- CDH1: CDH1 Promoter is inhibited
- TGFB1: "TGF-β" originally